An enzyme

[Reaction]
  ATP + L-threonine + tRNAThr = AMP + diphosphate + L-threonyl-tRNAThr

[Reactions in KEGG]
  ATP + L-Threonine + tRNA(Thr) <=> AMP + Diphosphate + L-Threonyl-tRNA(Thr) (R03663)

[Substrates]
  ATP; L-threonine; tRNA(Thr)

[Products]
  AMP; diphosphate; L-threonyl-tRNA(Thr)

[Pathways]
  Aminoacyl-tRNA biosynthesis (map00970)

This enzyme is threonine---tRNA ligase.
EC 6.1.1.3
Class: Ligases > Forming carbon-oxygen bonds > Ligases forming aminoacyl-tRNA and related compounds
Systematic name: L-threonine:tRNAThr ligase (AMP-forming)
Also called: threonyl-tRNA synthetase; threonyl-transfer ribonucleate synthetase; threonyl-transfer RNA synthetase; threonyl-transfer ribonucleic acid synthetase; threonyl ribonucleic synthetase; threonine-transfer ribonucleate synthetase; threonine translase; threonyl-tRNA synthetase; TRS

[Orthologs]
  threonyl-tRNA synthetase (TARS, thrS, K01868): human TARS3, TARS1, TARS2; budding yeast THS1, MST1; Arabidopsis AT1G17960, AT1G18130, EMB2761, AT5G26830; E. coli thrS

[History]
  EC 6.1.1.3 created 1961

[References]
  ALLEN EH et al. Incorporation of amino acids into ribonucleic acid. I. The role of activating enzymes. J Biol Chem 235:1061-7 (1960) PMID:13792726
  HOLLEY RW et al. Partial purification of the threonine- and tyrosine-activating enzymes from rat liver, and the effect of patassium ions on the activity of the tyrosine enzyme. J Biol Chem 236:197-9 (1961) PMID:13715350
